Pathway figure: Schematic of the HLA class I pathway
Paper: Complementary IMAC enrichment methods for HLA-associated phosphopeptide identification by mass spectrometry. Jennifer G Abelin, et al. Nat Protoc. 2015 Sep;10(9):1308-1318. PMC4640213, F1
Candidate Homo sapiens genes, from OCR of the figure and alias matching: CD8A, CD8B, PSMA1, PSMA2, PSMA3, PSMA4, PSMA5, PSMA6, PSMA7, PSMA8, PSMB1, PSMB10, PSMB2, PSMB3, PSMB4, PSMB5, PSMB6, PSMB7, PSMB8, PSMB9, PSMC1, PSMC2, PSMC3, PSMC4, PSMC5, PSMC6, PSMD1, PSMD10, PSMD11, PSMD12, PSMD13, PSMD14, PSMD2, PSMD3, PSMD4, PSMD5, PSMD6, PSMD7, PSMD8, PSMD9, PSME1, PSME2, PSME3, PSMF1, SEM1, USP5, FLNB, USO1, NXF1, SEC14L2, TAP1, TAP2, ABCB9

Caption: Schematic of the HLA class I pathway. Endogenous proteins are degraded by the proteasome, and the resulting peptides are transported into the endoplasmic reticulum (ER) by a protein called TAP. Inside the ER, peptides are loaded onto HLA class I molecules. Stable HLA–peptide complexes are sent to the Golgi, and then they are shuttled to the cell surface for display. Circulating T cells can survey cellular health by interacting with HLA–peptide complexes. Tumor-specific peptides containing aberrant phosphorylations indicative of malignant transformation, shown in red, can induce T cells to specifically kill transformed cells. Almost all nucleated cells express HLA class I alleles. The immunological activity of cancer-specific HLA-associated peptide antigens makes them strong candidates for future cancer immunotherapeutics.
